Phosphorus
organism not stated, Comparative Toxicogenomics Database, MeSH D010758

Interactions in context:
- FGF23 protein affects the metabolism of Phosphorus (PMID 16123154)
- Phosphorus affects the expression of and affects the secretion of PTH protein (PMID 16272627)
